PE and oxysterol pathways and the mitochondria-associated ER membrane (MAM)
Lipid metabolic pathways converge in motor neuron degenerative diseases. Olivia J Rickman, et al. Brain. 2020 Apr;143(4):1073-1087. PMC7174042, F2

PE and oxysterol pathways and the mitochondria-associated ER membrane (MAM). Overviewing enzymes in each pathway, three of the four main tethering complexes of the MAM-mitochondrial region, and other HSP/MND-associated molecules with putative roles in these areas. PS synthesized in the ER membrane is then transported across the MAM via ORP5 and ORP8 that interact with protein tyrosine phosphatase interacting protein 51 (PTPIP51) on the outer mitochondrial membrane (OMM) (). PS is then transported to the inner mitochondrial membrane (IMM) via the SLMO2-TRIAP1 lipid transfer complex for delivery to PSD where it is decarboxylated to PE. The mitochondrial contact site and cristae organizing system (MICOS) complex spans the mitochondrial membrane and is crucial for the distribution of PE to the OMM and ER ().

Automatic matches of the figure's words to Homo sapiens gene names (unchecked): CHKA, PCYT2, PC, PTDSS2, CYP7B1, MBOAT2, PNPLA6, PTDSS1, SIGMAR1, CYP27A1, TRIAP1, PISD, CYP2U1, MFN2, VAPB, REEP1
